# CLIP1
Organism: Homo sapiens
Identifier: P30622
Protein name: CAP-Gly domain-containing linker protein 1

Regulation collected from pathway and interaction resources:
- PLK1 (Serine/threonine-protein kinase PLK1) activates (majority of sources) or inhibits CLIP1 [HPRD, PhosphoSite, REACH, RLIMS-P, SIGNOR, Sparser, iPTMnet, phosphoELM; PMID 20664522, 24451569, 23661607, 24630986, 26899266, 33280275]
- CDK1 (Cyclin-dependent kinase 1) activates CLIP1 [HINT, REACH, SIGNOR, Wang; PMID 19687009, 35271311, 23661607, 26899266]
- PAFAH1B1 (Platelet-activating factor acetylhydrolase IB subunit beta) activates CLIP1 [HINT, HPRD, Lit-BM-17, SIGNOR; PMID 11940666, 12885786, 35271311]
- CLASP2 (CLIP-associating protein 2) activates CLIP1 [HPRD, SIGNOR; PMID 11290329, 19638411]
- MTOR (Serine/threonine-protein kinase mTOR) activates CLIP1 [HPRD, InnateDB, KEGG, PhosphoPoint, SIGNOR, Wang; PMID 12231510, 12742166]
- PRKCA (Protein kinase C alpha type) inhibits CLIP1 [NetworKIN, SIGNOR, iPTMnet; PMID 17570479, 20519438]
- ATR (Serine/threonine-protein kinase ATR) acts on CLIP1 [SPIKE; PMID 18077418]
- CCNB1+CDK1 complex activates CLIP1 [SIGNOR; PMID 19687009]
- CLASP1 (CLIP-associating protein 1) activates CLIP1 [SIGNOR; PMID 15631994]
- CSNK2A1 (Casein kinase II subunit alpha) activates CLIP1 [HPRD, PhosphoSite, SIGNOR, iPTMnet; PMID 20664522]
- HLA-DMA (HLA class II histocompatibility antigen, DM alpha chain) acts on CLIP1 [Macrophage; PMID 14966190]
- HLA-DMB (HLA class II histocompatibility antigen, DM beta chain) acts on CLIP1 [Macrophage; PMID 14966190]
- HLA-DOA (HLA class II histocompatibility antigen, DO alpha chain) acts on CLIP1 [Macrophage; PMID 14966190]
- HLA-DOB (HLA class II histocompatibility antigen, DO beta chain) acts on CLIP1 [Macrophage; PMID 14966190]
- HLA-DPA1 (HLA class II histocompatibility antigen, DP alpha 1 chain) acts on CLIP1 [Macrophage; PMID 14966190]
- HLA-DPB1 (HLA class II histocompatibility antigen, DP beta 1 chain) acts on CLIP1 [Macrophage; PMID 14966190]
- HLA-DQA1 (HLA class II histocompatibility antigen, DQ alpha 1 chain) acts on CLIP1 [Macrophage; PMID 14966190]
- HLA-DQA2 (HLA class II histocompatibility antigen, DQ alpha 2 chain) acts on CLIP1 [Macrophage; PMID 14966190]
- HLA-DQB1 (HLA class II histocompatibility antigen, DQ beta 1 chain) acts on CLIP1 [Macrophage; PMID 14966190]
- HLA-DQB2 (HLA class II histocompatibility antigen, DQ beta 2 chain) acts on CLIP1 [Macrophage; PMID 14966190]
- HLA-DRA (HLA class II histocompatibility antigen, DR alpha chain) acts on CLIP1 [Macrophage; PMID 14966190]
- HLA-DRB1 (HLA class II histocompatibility antigen, DRB1 beta chain) acts on CLIP1 [Macrophage; PMID 14966190]
- HLA-DRB3 (HLA class II histocompatibility antigen, DR beta 3 chain) acts on CLIP1 [Macrophage; PMID 14966190]
- HLA-DRB4 (HLA class II histocompatibility antigen, DR beta 4 chain) acts on CLIP1 [Macrophage; PMID 14966190]
- HLA-DRB5 (HLA class II histocompatibility antigen, DR beta 5 chain) acts on CLIP1 [Macrophage; PMID 14966190]
- LRRK1 (Leucine-rich repeat serine/threonine-protein kinase 1) activates CLIP1 [PhosphoSite, SIGNOR; PMID 25413345]
- Signalling regulators without a cited paper, each activates CLIP1: MLST8, RPTOR [Wang]
- Signalling regulators without a cited paper, each acts on CLIP1: PKN1, PKN3 [HPRD, PhosphoSite, iPTMnet]
- AR (Androgen receptor) regulates transcription of CLIP1 [HTRIdb; PMID 20610535]
- Transcription factors without a cited paper, each regulates transcription of CLIP1: E2F1 [ReMap, RegNetwork, TRED, DoRothEA confidence B]
- Phosphorylation at Thr13 by LRRK1 [PhosphoSite]
- Phosphorylation at Thr27 by LRRK1 [PhosphoSite]
- Phosphorylation at Thr36 by LRRK1 [PhosphoSite]
- Phosphorylation at Thr191 by LRRK1 [PhosphoSite]
- Phosphorylation at Ser195 by PLK1 [HPRD, PhosphoSite, REACH, RLIMS-P, SIGNOR, Sparser, phosphoELM; PMID 20664522, 23661607, 24630986, 26899266, 33280275]
- Phosphorylation at Thr287 by CDK1 [REACH, SIGNOR; PMID 23661607, 26899266, 19687009]; CCNB1 [SIGNOR; PMID 19687009]
- Phosphorylation at Ser312 by PLK1 [HPRD, PhosphoSite, RLIMS-P, SIGNOR; PMID 24451569]; PRKCA [SIGNOR; PMID 20519438]; PKN1 [HPRD, PhosphoSite]; PKN3 [HPRD, PhosphoSite]
- Phosphorylation at Thr459 by LRRK1 [PhosphoSite]
- Phosphorylation at Thr1099 by LRRK1 [PhosphoSite]
- Phosphorylation at Ser1188 by LRRK1 [PhosphoSite]
- Phosphorylation at Ser1190 by LRRK1 [PhosphoSite]
- Phosphorylation at Ser1225 by LRRK1 [PhosphoSite]
- Phosphorylation at Ser1318 by LRRK1 [PhosphoSite]
- Phosphorylation at Thr1384 by LRRK1 [PhosphoSite]
- Binding partners, no direction known: BIN1 [HINT, Lit-BM-17; PMID 19004523, 26506308]; CLIP1 [HINT, IntAct; PMID 17828275, 17828277, 21646404]; IQGAP1 [CA1, Cui2007, HPRD, Wang; PMID 12361581, 12110184]; MAPRE1 [DIP, HINT, IntAct, SPIKE; PMID 17563362, 17828277, 24997520, 16455083, 35271311]; SLAIN2 [HINT, LMPID; PMID 21646404]; TUBA1A [DIP, HINT, IntAct, LMPID; PMID 17563362, 16455083, 16954346]; TUBA4A [IntAct, Lit-BM-17, SPIKE; PMID 16455083]; TUBB [DIP, HINT; PMID 17563362, 16455083]

Intercellular roles and location: intracellular